In human primary macrophages, zymosan activates a calcium-dependent CaMKII–Pyk2–ERK signaling pathway downstream of Dectin-1 and ITAM-associated kinases Src and Syk
Calcium-Activated Pathways and Oxidative Burst Mediate Zymosan-Induced Signaling and IL-10 Production in Human Macrophages. Erin K. Kelly, et al. J Immunol. ;184(10):5545-5552. PMC3016855, F8

In human primary macrophages, zymosan activates a calcium-dependent CaMKII–Pyk2–ERK signaling pathway downstream of Dectin-1 and ITAM-associated kinases Src and Syk. Calcium pathways also induce CREB phosphorylation and generation of ROS. ERK, CREB, and ROS contribute to calcium-mediated IL-10 production.
